Doxorubicin
Danio rerio, Comparative Toxicogenomics Database, MeSH D004317

Doxorubicin results in decreased expression of mRNA:
- gata5, hand2, has2, myh6, myl7, nkx2-5 (PMID 24853142)
- hey2, notch1a (PMID 31307187)

Doxorubicin affects the expression of mRNA:
- ctslb, klf4 (PMID 30286259)

Doxorubicin results in increased expression of mRNA:
- cap1 (PMID 30286259)

Interactions in context:
- paeonol inhibits the reaction [Doxorubicin results in decreased expression of HEY2 mRNA] (PMID 31307187)
- paeonol inhibits the reaction [Doxorubicin results in decreased expression of NOTCH1A mRNA] (PMID 31307187)

Effects on cell and tissue processes:
- Doxorubicin results in increased collagen biosynthetic process, in Heart (PMID 31307187)
- paeonol inhibits the reaction [Doxorubicin results in increased collagen biosynthetic process], in Heart (PMID 31307187)
- Doxorubicin affects embryo development, in Embryo, Nonmammalian (PMID 24853142)
- Doxorubicin affects embryonic heart tube development, in Embryo, Nonmammalian (PMID 24853142)
- Doxorubicin results in decreased hatching, in Embryo, Nonmammalian (PMID 30286259)
- Doxorubicin affects regulation of heart rate, in Embryo, Nonmammalian (PMID 24853142)
- Doxorubicin affects regulation of heart rate, in Heart (PMID 35093381)
- Melatonin inhibits the reaction [Doxorubicin affects regulation of heart rate], in Heart (PMID 35093381)
